Lipid mediators influencing phagocytosis in microglia
Role of dietary fatty acids in microglial polarization in Alzheimer’s disease. Smita Eknath Desale, et al. J Neuroinflammation. 2020;17:93. PMC7093977, F2

Lipid mediators influencing phagocytosis in microglia. In Alzheimer’s disease, microglia cells majorly drive neuroinflammation. Microglia cells show pro-inflammatory and anti-inflammatory phenotype depending upon the presence of lipid-mediators, receptors expressed, and cytokine secretion. The classical inflammatory phase is marked by the presence of inflammatory cytokines, whereas alternative activation state, i.e., phagocytic state, shows anti-inflammatory state, which drives the clearance of debris, accumulated proteins, etc. Free fatty acids cleaved from cell membrane through action of phospholipase enzymes are targeted to lipid mediator’s synthesis. These lipid mediators then trigger the type of reaction given by microglia cells. Lipid mediators show response depending upon the type of receptors that they bind to microglia cells. PGD2 and PGJ2 stimulate anti-inflammatory response, and they target microglia through DP-1 receptor and exert its anti-inflammatory response through translocation of nuclear receptor PPAR-γ to nucleus increasing production of anti-inflammatory cytokine IL-10, which resolves chronic inflammation; IL-10 has anti-inflammatory property, which is a key regulator of phagocytic phenotype. The E-series (RvE1, RvE2, RvE3) and D-series (RvD, RvD1, RvD2, RvD3) resolvins synthesized from EPA and DHA are together called as SPM (specialized pre-resolving mediators). Protectins (NPD1) suppresses pro-inflammatory response by blocking IKK (activator of NF-κB) and NF-κB and increasing IKB (inhibitor of kappa B). SPM also regulates translocation of NF-κB into nucleus and successive production of inflammatory cytokine (IL-1β, TNF-α); hence, by blocking the NF-κB pathway, SPMs can resolve inflammatory phase efficiently. SPM increases phagocytosis of apoptotic bodies, which includes Aβ protein. Maresin-1, a DHA-derived lipid mediator, which is one of the SPM, has specialty to drive the polarization of microglia from inflammatory to anti-inflammatory phenotype and imparts tissue regeneration
